alpha-meroacyl-pks13 (cpd28373) in ModelSEED biochemistry

formula C52H99OR, charge 0; SMILES *C(=O)CCCCCCCCCCCCCCCCCC1CC1CCCCCCCCCCC1CC1CCCCCCCCCCCCCCCCCC

MetaCyc alpha-meroacyl-pks13

Formed in:
- H+ + CPD1G-124 + 2-carboxyl-cerotoyl-CoA <=> CoA + AMP + 2-carboxyl-cerotoyl-pks13 + alpha-meroacyl-pks13 (rxn26579, EC 2.1.1.-)
Consumed in:
- alpha-meroacyl-pks13 <=> alpha-meroacyl-pks13-ks (rxn26680, EC 2.1.1.-)